TTC33
Organism: Homo sapiens
Identifier: Q6PID6
Protein name: Tetratricopeptide repeat protein 33

Regulation collected from pathway and interaction resources:
1. ESR1 (Estrogen receptor) regulates transcription of TTC33 [HTRIdb; PMID 18414489]
2. MYC (Myc proto-oncogene protein) regulates transcription of TTC33 [ENCODE-proximal, HTRIdb; PMID 18414489]
3. Binding partners, no direction known: TCL1A [HuRI, IntAct; PMID 25416956, 31515488, 32296183]

Intercellular roles and location: intracellular